Curated model of A. baumannii ATCC 19606 (BioModels MODEL2406250005): Reactions with no subsystem (part 8 of 9)
Organism: Acinetobacter baumannii ATCC 19606 = CIP 70.34 = JCM 6841
1203 reactions and 804 genes.

- ADP + deoxyribose-5-phosphate <=> ATP + Thyminose in the cytosol_0. Deoxyribokinase (EC 2.7.1.15), encoded by HMPREF0010_00408.
- H2O + CMP => Phosphate + H+ + Cytidine in the cytosol_0. Cytidine-5'-monophosphate phosphohydrolase (EC 3.1.3.5, 3.1.3.91), encoded by HMPREF0010_00617.
- ITP + Cytidine <=> CMP + IDP in the cytosol_0. ITP:cytidine 5'-phosphotransferase (EC 2.7.1.48), encoded by HMPREF0010_00787.
- ATP + IDP <=> ADP + ITP in the cytosol_0. ATP:nucleoside-diphosphate phosphatransferase (EC 2.7.4.6), encoded by HMPREF0010_01731.
- H2O + ITP => Phosphate + H+ + IDP in the cytosol_0. nucleoside-triphosphatase (ITP) (EC 3.6.1.-, 3.6.1.15, 3.6.1.5), encoded by HMPREF0010_01718.
- H2O + ITP => PPi + IMP in the cytosol_0. Nucleoside triphosphate pyrophosphorylase (itp) (EC 3.6.1.-, 3.6.1.19, 3.6.1.8), encoded by HMPREF0010_01759.
- 5-Aminolevulinate <=> L-Glutamate1-semialdehyde in the cytosol_0. (S)-4-Amino-5-oxopentanoate 4,5-aminomutase (EC 5.4.3.8), encoded by HMPREF0010_02239.
- NADPH + H+ + L-Glutamyl-tRNA-Glu <=> NADP + L-Glutamate1-semialdehyde + tRNA-Glu in the cytosol_0. L-glutamate-semialdehyde: NADP+ (EC 1.2.1.70), encoded by HMPREF0010_01335.
- NADH + H+ + 12-methyl-trans-tridec-2-enoyl-ACP => NAD + 12-methyl-tridecanoyl-ACP in the cytosol_0. 12-methyl-trans-tridec-2-enoyl-ACP:NAD+ oxidoreductase (A-specific) (EC 1.3.1.0), encoded by HMPREF0010_01715.
- H+ + Indolepyruvate => CO2 + Indoleacetaldehyde in the cytosol_0. Indol-3-yl-pyruvate carboxy-lyase (EC 4.1.1.43, 4.1.1.74), encoded by HMPREF0010_02254.
- H2O + Indole-3-acetamide => NH3 + Indoleacetate in the cytosol_0. Indole-3-acetamide amidohydrolase (EC 3.5.1.4), encoded by HMPREF0010_00567 or HMPREF0010_01609 or HMPREF0010_01609 or HMPREF0010_01609.
- ATP + CoA + H+ + fa11 => PPi + AMP + fa11coa in the cytosol_0. FACOAL170(ISO) (EC 6.2.1.3), encoded by HMPREF0010_02019 or HMPREF0010_01005 or HMPREF0010_0275960.
- H2O + NADP + 2,5-Dioxopentanoate => NADPH + 2-Oxoglutarate + 2 H+ in the cytosol_0. 2,5-dioxopentanoate:NADP+ 5-oxidoreductase (EC 1.2.1.26, 1.2.1.3), encoded by HMPREF0010_01089 or HMPREF0010_00493.
- NAD + BDOH <=> NADH + H+ + ACTN in the cytosol_0. R Butane 2 3 diol NAD oxidoreductase (EC 1.1.1.4), encoded by HMPREF0010_00673.
- H2O + ADPribose => AMP + ribose-5-phosphate in the cytosol_0. ADPribose ribophosphohydrolase (EC 3.6.1.-, 3.6.1.13, 3.6.1.21), encoded by HMPREF0010_01977.
- NADPH + H+ + ALCTT <=> NADP + 2,3-Dihydroxy-isovalerate in the cytosol_0. 2,3-Dihydroxy-3-methylbutanoate:NADP+ oxidoreductase (isomerizing) (EC 1.1.1.86), encoded by HMPREF0010_01705.
- 2,3-Dihydroxy-isovalerate => H2O + 3-Methyl-2-oxobutanoate in the cytosol_0. 2,3-Dihydroxy-3-methylbutanoate hydro-lyase (EC 4.2.1.9), encoded by HMPREF0010_03379.
- L-Arabinonate => H2O + 2-Dehydro-3-deoxy-L-pentonate in the cytosol_0. L-Arabinonate hydro-lyase (EC 4.2.1.25), encoded by HMPREF0010_00490.
- NADH + H+ + 9-methyl-trans-dec-2-enoyl-ACP => NAD + 9-methyl-decanoyl-ACP in the cytosol_0. 9-methyl-trans-dec-2-enoyl-ACP:NAD+ oxidoreductase (A-specific) (EC 1.3.1.0), encoded by HMPREF0010_01715.
- L-Lactate + Ubiquinone-8 => Pyruvate + Ubiquinol-8 in the cytosol_0. L-Lactate dehydrogenase (ubiquinone) (EC 1.1.2.3), encoded by HMPREF0010_03268.
- ATP + D-Tagatose 6-phosphate <=> ADP + D-Tagatose 1,6-biphosphate in the cytosol_0. ATP:D-tagatose-6-phosphate 1-phosphotransferase (EC 2.7.1.11, 2.7.1.144, 2.7.1.56), encoded by Unknown67 and HMPREF0010_00381.
- NADPH + 2 O2 + 2 NO <=> NADP + H+ + 2 Nitrate in the cytosol_0. nitric oxide, NADPH2:oxygen oxidoreductase (EC 1.14.12.17), encoded by HMPREF0010_02622.
- NADH + 2 O2 + 2 NO <=> NAD + H+ + 2 Nitrate in the cytosol_0. nitric oxide, NAD(P)H2:oxygen oxidoreductase (EC 1.14.12.17), encoded by HMPREF0010_02622.
- (S)-3-Hydroxybutyryl-CoA <=> H2O + Crotonyl-CoA in the cytosol_0. (S)-3-Hydroxybutanoyl-CoA hydro-lyase (EC 4.2.1.-, 4.2.1.17, 4.2.1.55), encoded by HMPREF0010_02157 or HMPREF0010_01929 or HMPREF0010_01476 or HMPREF0010_01030 or HMPREF0010_01680 or HMPREF0010_03229.
- NADH + H+ + Crotonyl-CoA <=> NAD + Butyryl-CoA in the cytosol_0. Butanoyl-CoA:(acceptor) 2,3-oxidoreductase (EC 1.3.1.44, 1.3.8.1), encoded by HMPREF0010_03222 or HMPREF0010_00052 or HMPREF0010_03728 or HMPREF0010_02655 or HMPREF0010_00458 or HMPREF0010_02347 or HMPREF0010_00193 or HMPREF0010_01033 or HMPREF0010_03230 or HMPREF0010_01022.
- Crotonyl-CoA + FADH2 => FAD + Butyryl-CoA in the cytosol_0. Butanoyl-CoA:oxygen 2-oxidoreductase (EC 1.3.3.6, 1.3.8.1, 1.3.99.-), encoded by HMPREF0010_01007.
- HMG-CoA <=> H2O + 3-Methylglutaconyl-CoA in the cytosol_0. (S)-3-Hydroxy-3-methylglutaryl-CoA hydro-lyase (EC 4.2.1.18), encoded by HMPREF0010_01009.
- ATP + H2CO3 + Dimethylacryloyl-CoA <=> ADP + Phosphate + H+ + 3-Methylglutaconyl-CoA in the cytosol_0. 3-Methylcrotonoyl-CoA:carbon-dioxide ligase (ADP-forming) (EC 6.4.1.4), encoded by HMPREF0010_01010 or (HMPREF0010_01008 and Unknown81).
- H2O + L-histidinol-phosphate <=> Phosphate + H+ + L-Histidinol in the cytosol_0. L-Histidinol-phosphate phosphohydrolase (EC 3.1.3.15), no gene assigned.
- NAD + L-Histidinol <=> NADH + H+ + L-Histidinal in the cytosol_0. L-Histidinol:NAD+ oxidoreductase (EC 1.1.1.23), encoded by HMPREF0010_01190.
- H2O + NAD + L-Histidinal => NADH + 2 H+ + L-Histidine in the cytosol_0. L-Histidinal:NAD+ oxidoreductase (EC 1.1.1.23), encoded by HMPREF0010_01190.
- ATP + L-Homoserine <=> ADP + O-Phospho-L-homoserine in the cytosol_0. ATP:L-homoserine O-phosphotransferase (EC 2.7.1.39), encoded by HMPREF0010_02471 or HMPREF0010_02846.
- H2O + O-Phospho-L-homoserine => Phosphate + H+ + L-Threonine in the cytosol_0. O-Phospho-L-homoserine phospho-lyase (adding water) (EC 4.2.3.1, 4.2.99.2), encoded by HMPREF0010_01989.
- H2O + Cystathionine => NH3 + Pyruvate + Homocysteine in the cytosol_0. Cystathionine L-homocysteine-lyase (deaminating) (EC 4.4.1.8), encoded by HMPREF0010_02624.
- NADH + H+ + 4-methyl-trans-pent-2-enoyl-ACP => NAD + 4-methyl-pentanoyl-ACP in the cytosol_0. 4-methyl-trans-pent-2-enoyl-ACP:NAD+ oxidoreductase (A-specific) (EC 1.3.1.0), encoded by HMPREF0010_01715.
- NADH + H+ + Dihydrobiopterin <=> NAD + Tetrahydrobiopterin in the cytosol_0. NADH:6,7-dihydropteridine oxidoreductase (EC 1.5.1.34, 1.6.99.7), encoded by HMPREF0010_00230 or HMPREF0010_02086.
- NADPH + H+ + Dihydrobiopterin <=> NADP + Tetrahydrobiopterin in the cytosol_0. NADPH:6,7-dihydropteridine oxidoreductase (EC 1.5.1.34), encoded by HMPREF0010_00230 or HMPREF0010_02086.
- H2O + Inositol 1-phosphate => Phosphate + H+ + L-Inositol in the cytosol_0. myo-Inositol 1-phosphate phosphahydrolase (EC 3.1.3.25), encoded by HMPREF0010_02601.
- ATP + CoA + H+ + fa1 => PPi + AMP + fa1coa in the cytosol_0. FACOAL140(ISO) (EC 6.2.1.3), encoded by HMPREF0010_02019 or HMPREF0010_01005 or HMPREF0010_0275960.
- NADPH + O2 + H+ + Benzoate => NADP + cis-1,2-dihydroxybenzoate in the cytosol_0. rxn03898 (EC 1.14.12.10), encoded by HMPREF0010_03639 or HMPREF0010_00626 or HMPREF0010_00470 or HMPREF0010_03638 or HMPREF0010_00625.
- NAD + cis-1,2-dihydroxybenzoate => NADH + CO2 + Catechol in the cytosol_0. cis-1,2-dihydroxycyclohexa-3,5-diene-1-carboxylate:NAD+ (EC 1.3.1.25), encoded by HMPREF0010_03641.
- NADH + H+ + Ubiquinone-8 => NAD + Ubiquinol-8 in the cytosol_0. NADH dehydrogenase (ubiquinone-8 ) (EC 1.6.5.2, 1.6.5.3, 1.6.5.9), encoded by HMPREF0010_00501 or HMPREF0010_02221.
- NADH + H+ + 6-methyl-trans-hept-2-enoyl-ACP => NAD + 6-methyl-heptanoyl-ACP in the cytosol_0. 6-methyl-trans-hept-2-enoyl-ACP:NAD+ oxidoreductase (A-specific) (EC 1.3.1.0), encoded by HMPREF0010_01715.
- NADH + H+ + 8-methyl-trans-dec-2-enoyl-ACP => NAD + 8-methyl-decanoyl-ACP in the cytosol_0. 8-methyl-trans-dec-2-enoyl-ACP:NAD+ oxidoreductase (A-specific) (EC 1.3.1.0), encoded by HMPREF0010_01715.
- H2O + 3 H+ + Allophanate => 2 CO2 + 2 NH3 in the cytosol_0. Urea-1-carboxylate amidohydrolase (EC 3.5.1.54), encoded by HMPREF0010_01131 or (HMPREF0010_01150 and HMPREF0010_01150).
- 3 H2O + GTP => PPi + Formate + H+ + 2,5-Diamino-6-(5'-phosphoribosylamino)-4-pyrimidineone in the cytosol_0. GTP 7,8-8,9-dihydrolase (pyrophosphate-forming) (EC 3.5.4.25), encoded by HMPREF0010_03445 or HMPREF0010_02599.
- H2O + H+ + 2,5-Diamino-6-(5'-phosphoribosylamino)-4-pyrimidineone => NH3 + 5-Amino-6--5-phosphoribosylaminouracil in the cytosol_0. 2,5-Diamino-6-hydroxy-4-(5-phosphoribosylamino)-pyrimidine (EC 3.5.4.26), encoded by HMPREF0010_02004 and HMPREF0010_02004.
- NADPH + H+ + 2,5-diketo-D-gluconate <=> NADP + 2-Dehydro-L-gulonate in the cytosol_0. 2,5-diketo-D-gluconate reductase (EC 1.1.1.-, 1.1.1.274), encoded by Unknown70 and HMPREF0010_03394.
- 2 H2O2 => 2 H2O + O2 in the cytosol_0. hydrogen-peroxide:hydrogen-peroxide oxidoreductase (EC 1.11.1.21, 1.11.1.6), encoded by HMPREF0010_01059 or HMPREF0010_00992 or HMPREF0010_00604 or HMPREF0010_03451 or HMPREF0010_0275951.
- H2O + 5-Amino-6--5-phosphoribitylaminouracil => Phosphate + H+ + 4--1-D-Ribitylamino-5-aminouracil in the cytosol_0. pyrimidine phosphatase (EC 3.1.3.-, 3.1.3.104), no gene assigned.
- H+ + Tartrate => CO2 + Glycerate in the cytosol_0. R Tartrate carboxy lyase (EC 4.1.1.73), encoded by HMPREF0010_01346 and HMPREF0010_01346.
- ATP + CoA + H+ + fa4 => PPi + AMP + fa4coa in the cytosol_0. FACOAL150(anteiso) (EC 6.2.1.3), encoded by HMPREF0010_02019 or HMPREF0010_01005 or HMPREF0010_0275960.
- H2O + NADP + 4-Aminobutanal => NADPH + 2 H+ + GABA in the cytosol_0. 4-Aminobutyraldehyde:NAD+ oxidoreductase (EC 1.2.1.3), encoded by HMPREF0010_0275909 or HMPREF0010_02252 or HMPREF0010_01051 or HMPREF0010_00239 or HMPREF0010_01491.
- NAD + Tartrate <=> NADH + H+ + Oxaloglycolate in the cytosol_0. tartrate dehydrogenase (EC 1.1.1.93), encoded by HMPREF0010_01346 and HMPREF0010_01346.
- NAD + meso-Tartrate <=> NADH + H+ + Oxaloglycolate in the cytosol_0. meso-Tartaric acid:NAD+ oxidoreductase (EC 1.1.1.93), encoded by HMPREF0010_01346 and HMPREF0010_01346.
- ATP + Shikimate <=> ADP + 3-phosphoshikimate in the cytosol_0. ATP:shikimate 3-phosphotransferase (EC 2.7.1.71), encoded by HMPREF0010_02519.
- H+ + H2CO3 <=> H2O + CO2 in the cytosol_0. Carbonic acid hydro-lyase (EC 4.2.1.1), encoded by HMPREF0010_01520 or HMPREF0010_036671.
- ATP + AMP <=> 2 ADP in the cytosol_0. ATP:AMP phosphotransferase (EC 2.7.4.3), encoded by HMPREF0010_01560.
- H2O + 2-Phosphoglycolate => Phosphate + H+ + Glycolate in the cytosol_0. 2-Phosphoglycolate phosphohydrolase (EC 3.1.3.18), encoded by HMPREF0010_01324 or HMPREF0010_01956.
- ATP + CoA + H+ + fa12 => PPi + AMP + fa12coa in the cytosol_0. FACOAL170(anteiso) (EC 6.2.1.3), encoded by HMPREF0010_02019 or HMPREF0010_01005 or HMPREF0010_0275960.
- NADH + H+ + 5-methyl-trans-hex-2-enoyl-ACP => NAD + 5-methyl-hexanoyl-ACP in the cytosol_0. 5-methyl-trans-hex-2-enoyl-ACP:NAD+ oxidoreductase (A-specific) (EC 1.3.1.0), encoded by HMPREF0010_01715.
- 3 NADPH + 5 H+ + Nitrite => 2 H2O + 3 NADP + NH3 in the cytosol_0. ammonium-hydroxide:NAD(P)+ oxidoreductase (EC 1.7.1.4), encoded by HMPREF0010_00316 or HMPREF0010_00315.
- S-Dihydroorotate + Ubiquinone-8 => Orotate + Ubiquinol-8 in the cytosol_0. dihydoorotic acid dehydrogenase (quinone8) (EC 1.3.3.1, 1.3.5.2), encoded by HMPREF0010_00075.
- (S)-Hydroxyhexanoyl-CoA <=> H2O + (2E)-Hexenoyl-CoA in the cytosol_0. (S)-Hydroxyhexanoyl-CoA hydro-lyase (EC 4.2.1.-, 4.2.1.17, 4.2.1.74), encoded by HMPREF0010_02157 or HMPREF0010_01929 or HMPREF0010_01476 or HMPREF0010_01030 or HMPREF0010_01680 or HMPREF0010_03229.
- NADH + H+ + (2E)-Hexenoyl-CoA <=> NAD + Hexanoyl-CoA in the cytosol_0. acyl-CoA dehydrogenase (hexanoyl-CoA) (EC 1.3.1.44), encoded by HMPREF0010_03222 or HMPREF0010_00052 or HMPREF0010_03728 or HMPREF0010_02655 or HMPREF0010_00458 or HMPREF0010_02347.
- H2O + Hexanoyl-CoA => CoA + H+ + Hexanoate in the cytosol_0. fatty-acid-CoA thioesterase (hexanoate), encoded by HMPREF0010_02617. Closed in the default model.
- NAD + NADPH <=> NADH + NADP in the cytosol_0. NADPH:NAD+ oxidoreductase (B-specific) (EC 1.6.1.1, 1.6.1.2, 1.6.1.3), encoded by HMPREF0010_00753 or HMPREF0010_01686 or HMPREF0010_01685 or HMPREF0010_02349.
- NADPH + O2 + H+ + 2-Octaprenylphenol => H2O + NADP + 2-Octaprenyl-6-hydroxyphenol in the cytosol_0. rxn03394 (EC 1.14.13.-), encoded by HMPREF0010_01889.
- trans-4-Hydroxy-L-proline <=> cis-4-Hydroxy-D-proline in the cytosol_0. trans-4-Hydroxy-L-proline 2-epimerase (EC 5.1.1.8), encoded by HMPREF0010_01095.
- O2 + cis-4-Hydroxy-D-proline => H2O2 + 1-Pyrroline-4-hydroxy-2-carboxylate in the cytosol_0. cis-4-Hydroxy-D-proline:oxygen oxidoreductase (deaminating) (EC 1.4.3.3), encoded by HMPREF0010_01094.
- NADH + H+ + 11-methyl-trans-dodec-2-enoyl-ACP => NAD + 11-methyl-dodecanoyl-ACP in the cytosol_0. 11-methyl-trans-dodec-2-enoyl-ACP:NAD+ oxidoreductase (A-specific) (EC 1.3.1.0), encoded by HMPREF0010_01715.
- H2O + 2-tetradec-7-enoyl-sn-glycerol 3-phosphate => H+ + Glycerol-3-phosphate + tetradecenoate in the cytosol_0. Lysophospholipase L2 (2-acylglycerophosphotidate, n-C14:1) (EC 3.1.1.5), encoded by HMPREF0010_00301 or HMPREF0010_00020 or HMPREF0010_00241 or HMPREF0010_02333.
- ATP => PPi + cAMP in the cytosol_0. ATP pyrophosphate-lyase (cyclizing) (EC 4.6.1.1), encoded by HMPREF0010_02236 or HMPREF0010_00753.
- H2O + cAMP => AMP in the cytosol_0. 3',5'-cyclic-nucleotide phosphodiesterase (EC 3.1.4.17, 3.1.4.53), encoded by HMPREF0010_02341.
- ATP + NH3 + Undecaprenyl-diphospho-N-acetylmuramoyl-(N-acetylglucosamine)-L-alanyl-D-glutamyl-L-lysyl-D-alanyl-D-alanine => ADP + Phosphate + H+ + Undecaprenyl-diphospho-N-acetylmuramoyl-(N-acetylglucosamine)-L-alanyl-D-glutaminyl-L-lysyl-D-alanyl-D-alanine in the cytosol_0. Undecaprenyl-diphospho-N-acetylmuramoyl-(N-acetylglucosamine)- (EC 6.3.1.2), encoded by HMPREF0010_02330.
- H2O + gly-pro-L => Glycine + H+ + L-Proline in the cytosol_0. aminopeptidase, encoded by HMPREF0010_00057 or HMPREF0010_02326 or HMPREF0010_00248 or HMPREF0010_02353 or HMPREF0010_00388 or HMPREF0010_01998.
- ATP + H+ + L-Proline + tRNA(Pro) => PPi + AMP + L-Prolyl-tRNA(Pro) in the cytosol_0. Prolyl-tRNA synthetase (EC 6.1.1.15), encoded by HMPREF0010_02804.
- H2O + Ala-Leu => L-Alanine + L-Leucine in the cytosol_0. aminopeptidase (EC 3.4.13.18), encoded by HMPREF0010_00057 or HMPREF0010_02326 or HMPREF0010_00248 or HMPREF0010_02353 or HMPREF0010_00388 or HMPREF0010_01998.
- NADH + O2 + H+ + Benzoate => NAD + cis-1,2-dihydroxybenzoate in the cytosol_0. benzoate 1,2-dioxygenase (EC 1.14.12.10), encoded by HMPREF0010_03639 or HMPREF0010_00626 or HMPREF0010_00470 or HMPREF0010_03638 or HMPREF0010_00625.
- NADH + H+ + 8-methyl-trans-non-2-enoyl-ACP => NAD + 8-methyl-nonanoyl-ACP in the cytosol_0. 8-methyl-trans-non-2-enoyl-ACP:NAD+ oxidoreductase (A-specific) (EC 1.3.1.0), encoded by HMPREF0010_01715.
- NADH + H+ + 14-methyl-trans-hexa-dec-2-enoyl-ACP => NAD + 14-methyl-hexa-decanoyl-ACP in the cytosol_0. 14-methyl-trans-hexa-dec-2-enoyl-ACP:NAD+ oxidoreductase (A-specific) (EC 1.3.1.0), encoded by HMPREF0010_01715.
- H2O + NAD + 4-Aminobutanal => NADH + 2 H+ + GABA in the cytosol_0. 4-aminobutanal:NAD+ 1-oxidoreductase (EC 1.2.1.-, 1.2.1.19, 1.2.1.3), encoded by HMPREF0010_0275909 or HMPREF0010_02252 or HMPREF0010_01051 or HMPREF0010_00239 or HMPREF0010_01491.
- 2-methyl-3-hydroxy-butyryl-CoA <=> H2O + Tiglyl-CoA in the cytosol_0. (2S,3S)-3-Hydroxy-2-methylbutanoyl-CoA hydro-liase (EC 4.2.1.17), encoded by HMPREF0010_02157 or HMPREF0010_01929 or HMPREF0010_01476 or HMPREF0010_01030 or HMPREF0010_01680 or HMPREF0010_03229 or HMPREF0010_02769.
- FADH2 + Tiglyl-CoA => FAD + 2-Methylbutyryl-CoA in the cytosol_0. (S)-2-methylbutanoyl-CoA:acceptor 2,3-oxidoreductase (EC 1.3.99.12), encoded by HMPREF0010_00739.
- O2 + 2 2-Methylbutyryl-CoA => 2 H2O + 2 Tiglyl-CoA in the cytosol_0. (S)-2-methylbutanoyl-CoA:oxygen 2,3-oxidoreductase (EC 1.3.99.2), encoded by HMPREF0010_03222 or HMPREF0010_00052 or HMPREF0010_03728 or HMPREF0010_02655 or HMPREF0010_00458 or HMPREF0010_02347 or HMPREF0010_00193 or HMPREF0010_01033 or HMPREF0010_03230 or HMPREF0010_01022.
- (S)-3-Hydroxyhexadecanoyl-CoA <=> H2O + (2E)-Hexadecenoyl-CoA in the cytosol_0. (S)-3-Hydroxyhexadecanoyl-CoA hydro-lyase (EC 4.2.1.17, 4.2.1.74), encoded by HMPREF0010_02157 or HMPREF0010_01929 or HMPREF0010_01476 or HMPREF0010_01030 or HMPREF0010_01680 or HMPREF0010_03229.
- NADH + H+ + (2E)-Hexadecenoyl-CoA => NAD + Palmitoyl-CoA in the cytosol_0. acyl-CoA dehydrogenase (hexadecanoyl-CoA), encoded by HMPREF0010_03222 or HMPREF0010_00052 or HMPREF0010_03728 or HMPREF0010_02655 or HMPREF0010_00458 or HMPREF0010_02347.
- NADH + O2 + 2 H+ + 3-Methylsalicylate => H2O + NAD + CO2 + 3-Methylcatechol in the cytosol_0. salicylate,NADH:oxygen oxidoreductase (EC 1.14.13.1), encoded by HMPREF0010_03477.
- NAD + 4-(Phosphonooxy)-threonine <=> NADH + H+ + 2-Amino-3-oxo-4-phosphonooxybutyrate in the cytosol_0. NAD-dependent threonine 4-phosphate dehydrogenase (EC 1.1.1.262), encoded by HMPREF0010_03714.
- H+ + 2-Amino-3-oxo-4-phosphonooxybutyrate => CO2 + 3-Amino-2-oxopropyl phosphate in the cytosol_0. rxn05116, encoded by Unknown153.
- H+ + Malonate => CO2 + Acetate in the cytosol_0. malonate decarboxylase (EC 4.1.1.88, 4.1.1.89), encoded by Unknown94 and Unknown95 and HMPREF0010_00952 and HMPREF0010_00953 and Unknown96 and HMPREF0010_00955 and HMPREF0010_00951.
- ATP + GLCN <=> ADP + 6-Phospho-D-gluconate in the cytosol_0. ATP:D-Gluconate 6-phosphotransferase (EC 2.7.1.12), encoded by HMPREF0010_01741.
- 6-Phospho-D-gluconate => H2O + 2-Keto-3-deoxy-6-phosphogluconate in the cytosol_0. 6-Phospho-D-gluconate hydro-lyase (EC 4.2.1.12), encoded by HMPREF0010_01744.
- H2O + 3-Hydroxy-L-kynurenine => L-Alanine + H+ + 3-Hydroxyanthranilate in the cytosol_0. 3-Hydroxy-L-kynurenine hydrolase (EC 3.7.1.3), encoded by HMPREF0010_00368.
- ATP + 5-Formyltetrahydrofolate => ADP + Phosphate + 5-10-Methenyltetrahydrofolate in the cytosol_0. 5-Formyltetrahydrofolate cyclo-ligase (ADP-forming) (EC 6.3.3.2), encoded by HMPREF0010_01572.
- NADH + H+ + 14-methyl-trans-pentadec-2-enoyl-ACP => NAD + 14-methyl-pentadecanoyl-ACP in the cytosol_0. 14-methyl-trans-pentadec-2-enoyl-ACP:NAD+ oxidoreductase (A-specific) (EC 1.3.1.0), encoded by HMPREF0010_01715.
- 5-Carboxymethyl-2-hydroxymuconate <=> 5-Carboxy-2-oxohept-3-enedioate in the cytosol_0. 5-Carboxymethyl-2-hydroxymuconate (EC 5.3.3.10), encoded by HMPREF0010_00244.
- D-mannose-6-phosphate <=> D-Mannose1-phosphate in the cytosol_0. D-Mannose 6-phosphate 1,6-phosphomutase (EC 5.4.2.8), encoded by HMPREF0010_03271 or HMPREF0010_01381.
- GTP + D-Mannose1-phosphate <=> PPi + GDP-mannose in the cytosol_0. GTP:alpha-D-mannose-1-phosphate guanylyltransferase (EC 2.7.7.13), no gene assigned.
- ATP + NAD <=> NADP + ADP in the cytosol_0. ATP:NAD+ 2'-phosphotransferase (EC 2.7.1.23), encoded by HMPREF0010_00048.
- (S)-Hydroxyoctanoyl-CoA <=> H2O + (2E)-Octenoyl-CoA in the cytosol_0. (S)-Hydroxyoctanoyl-CoA hydro-lyase (EC 4.2.1.17, 4.2.1.74), encoded by HMPREF0010_02157 or HMPREF0010_01929 or HMPREF0010_01476 or HMPREF0010_01030 or HMPREF0010_01680 or HMPREF0010_03229.
- NADH + H+ + (2E)-Octenoyl-CoA => NAD + Octanoyl-CoA in the cytosol_0. acyl-CoA dehydrogenase (octanoyl-CoA), encoded by HMPREF0010_03222 or HMPREF0010_00052 or HMPREF0010_03728 or HMPREF0010_02655 or HMPREF0010_00458 or HMPREF0010_02347.
- H2O + Octanoyl-CoA => CoA + H+ + octanoate in the cytosol_0. fatty-acid-CoA thioesterase (octanoate), encoded by HMPREF0010_02617.
- H2O + AMP => Phosphate + H+ + Adenosine in the cytosol_0. Adenosine 5'-monophosphate phosphohydrolase (EC 3.1.3.5), encoded by HMPREF0010_00617.
- FAD + trans-4-Hydroxy-L-proline <=> FADH2 + 3-Hydroxy-L-1-pyrroline-5-carboxylate in the cytosol_0. trans-4-Hydroxy-L-proline:NAD+ oxidoreductase (EC 1.5.-.-), encoded by HMPREF0010_00831.
- NAD + (S,S)-2,3-Butanediol <=> NADH + H+ + (S)-Acetoin in the cytosol_0. (S,S)-Butane-2,3-diol:NAD+ oxidoreductase, encoded by HMPREF0010_00673 or HMPREF0010_00674.
- ATP + GDP <=> ADP + GTP in the cytosol_0. ATP:nucleoside-diphosphate phosphatransferase (EC 2.7.4.6), encoded by HMPREF0010_01731.
- H2O + phosphoserine => Phosphate + L-Serine + H+ in the cytosol_0. L-O-Phosphoserine phosphohydrolase (EC 3.1.3.3), encoded by HMPREF0010_01828 or HMPREF0010_02207 or HMPREF0010_02846 or HMPREF0010_02665 or HMPREF0010_03447.
- H2O + 5-Hydroxyisourate => CO2 + (R)-Allantoin in the cytosol_0. rxn04132, encoded by Unknown147.
- Allantoin <=> (R)-Allantoin in the cytosol_0. (S)(+)-Allantoin racemase (EC 5.1.99.3), encoded by HMPREF0010_00931.
- H2O + 5-Hydroxyisourate => CO2 + Allantoin in the cytosol_0. rxn04133, encoded by Unknown148.
- H2O + Allantoin => H+ + Allantoate in the cytosol_0. allantoinase (EC 3.5.2.5), encoded by HMPREF0010_03157.
- H2O + Allantoate <=> Urea + Ureidoglycolate in the cytosol_0. Allantoate amidinohydrolase (EC 3.5.3.4), encoded by HMPREF0010_03476.
- H2O + 2 H+ + Urea => CO2 + 2 NH3 in the cytosol_0. Urea amidohydrolase (EC 3.5.1.5), encoded by (HMPREF0010_01548 and HMPREF0010_01553 and HMPREF0010_01554 and HMPREF0010_01552) or (HMPREF0010_01550 and HMPREF0010_01549 and HMPREF0010_01551).
- H2O + 2 H+ + Ureidoglycolate => CO2 + 2 NH3 + Glyoxalate in the cytosol_0. Ureidoglycolate amidohydrolase (decarboxylating) (EC 3.5.1.116, 3.5.3.19), encoded by HMPREF0010_03475.
- L-2-Amino-6-oxopimelate => H2O + H+ + tetrahydrodipicolinate in the cytosol_0. rxn03012 (EC 3.5.99.-), encoded by Unknown154.
- 2 H+ + Carbamate <=> CO2 + NH3 in the cytosol_0. carbamate hydro-lyase (EC 3.5.1.110, 4.2.1.104), encoded by Unknown155.
- H+ + 5-Hydroxy-2-oxo-4-ureido-2,5-dihydro-1H-imidazole-5-carboxylate => CO2 + (R)-Allantoin in the cytosol_0. rxn04457, encoded by Unknown157.
- H+ + 5-Hydroxy-2-oxo-4-ureido-2,5-dihydro-1H-imidazole-5-carboxylate => CO2 + Allantoin in the cytosol_0. rxn04456 (EC 4.1.1.-), encoded by Unknown158.
- 2-Aminoadipate 6-semialdehyde => H2O + H+ + delta1-Piperideine-6-L-carboxylate in the cytosol_0. 2-Aminoadipate 6-semialdehyde (EC 1.4.1.18), encoded by Unknown159.
- 2-Oxo-6-aminocaproate => H2O + H+ + delta1-Piperideine-2-carboxylate in the cytosol_0. 6-Amino-2-oxohexanoate cyclation, encoded by Unknown160.
- (R)-3-Hydroxydecanoyl-[acyl-carrier protein] => H2O + (2E)-Decenoyl-[acp] in the cytosol_0. 3-hydroxyacyl-[acyl-carrier-protein] dehydratase (n-C10:0) (EC 2.3.1.85, 2.3.1.86, 4.2.1.58), encoded by HMPREF0010_00356.
- NADH + H+ + (2E)-Decenoyl-[acp] => NAD + Decanoyl-ACP in the cytosol_0. Decanoyl-[acyl-carrier protein]:malonyl-CoA (EC 1.3.1.9, 2.3.1.86), encoded by HMPREF0010_01715.
- D-3-Hydroxydodecanoyl-[acp] => H2O + (2E)-Dodecenoyl-[acp] in the cytosol_0. 3-hydroxyacyl-[acyl-carrier-protein] dehydratase (n-C12:0) (EC 2.3.1.85, 2.3.1.86, 4.2.1.58), encoded by HMPREF0010_00356.
- NADH + H+ + (2E)-Dodecenoyl-[acp] => NAD + Dodecanoyl-ACP in the cytosol_0. Dodecanoyl-[acyl-carrier protein]:malonyl-CoA (EC 1.3.1.9, 2.3.1.86), encoded by HMPREF0010_01715.
- (R)-3-hydroxy-cis-dodec-5-enoyl-[acyl-carrier protein] => H2O + trans-3-cis-5-dodecenoyl-[acyl-carrier protein] in the cytosol_0. 3-hydroxyacyl-[acyl-carrier-protein] dehydratase (n-C12:1) (EC 4.2.1.61), encoded by HMPREF0010_00356.
- (R)-3-hydroxy-cis-myristol-7-eoyl-[acyl-carrier protein] => H2O + trans-3-cis-7-myristoleoyl-[acyl-carrier protein] in the cytosol_0. 3-hydroxyacyl-[acyl-carrier-protein] dehydratase (n-C14:1) (EC 4.2.1.61), encoded by HMPREF0010_00356.
- (R)-3-hydroxy-cis-palm-9-eoyl-[acyl-carrier protein] => H2O + trans-3-cis-9-palmitoleoyl-[acyl-carrier protein] in the cytosol_0. 3-hydroxyacyl-[acyl-carrier-protein] dehydratase (n-C16:1) (EC 4.2.1.61), encoded by HMPREF0010_00356.
- R-3-Hydroxyoctadecanoyl-acyl-carrierprotein- => H2O + trans-octadec-2-enoyl-[acyl-carrier protein] in the cytosol_0. 3-hydroxyacyl-[acyl-carrier-protein] dehydratase (n-C18:0) (EC 4.2.1.61), encoded by HMPREF0010_00356.
- (R)-3-hydroxy-cis-vacc-11-enoyl-[acyl-carrier protein] => H2O + trans-3-cis-11-vacceoyl-[acyl-carrier protein] in the cytosol_0. 3-hydroxyacyl-[acyl-carrier-protein] dehydratase (n-C18:1) (EC 4.2.1.61), encoded by HMPREF0010_00356.
- D-3-Hydroxyhexanoyl-[acp] => H2O + (2E)-Hexenoyl-[acp] in the cytosol_0. 3-hydroxyacyl-[acyl-carrier-protein] dehydratase (n-C6:0) (EC 2.3.1.85, 2.3.1.86, 4.2.1.58), encoded by HMPREF0010_00356.
- NADH + H+ + (2E)-Hexenoyl-[acp] => NAD + Hexanoyl-ACP in the cytosol_0. Hexanoyl-[acyl-carrier protein]:malonyl-CoA (EC 1.3.1.9, 2.3.1.86), encoded by HMPREF0010_01715.
- CoA + apo-ACP => Adenosine 3-5-bisphosphate + ACP in the cytosol_0. acyl-carrier protein synthase (EC 2.7.8.-, 2.7.8.7), encoded by HMPREF0010_01722.
- H2O + N-Acetyl-D-glucosamine(anhydrous)N-Acetylmuramyl-tripeptide => L-alanine-D-glutamate-meso-2,6-diaminoheptanedioate + N-Acetyl-D-glucosamine(anhydrous)N-Acetylmuramic acid in the cytosol_0. N-Acetyl-D-glucosamine(anhydrous)N-Acetylmuramyl-tripeptide amidase, encoded by HMPREF0010_03294.
- ATP + UDP-MurNAc + L-alanine-D-glutamate-meso-2,6-diaminoheptanedioate => ADP + Phosphate + H+ + UDP-N-acetylmuramoyl-L-alanyl-D-gamma-glutamyl-meso-2-6-diaminopimelate in the cytosol_0. UDP-N-acetylmuramate:L-alanyl-gamma-D-glutamyl-meso-diaminopimelate ligase, encoded by HMPREF0010_03668.
- H2O + N-Acetyl-D-glucosamine(anhydrous)N-Acetylmuramic acid => N-Acetyl-D-glucosamine + 1,6-anhydrous-N-Acetylmuramate in the cytosol_0. N-Acetyl-D-glucosamine(anhydrous)N-Acetylmuramyl beta -1,4-N-acetylglucosaminidase, encoded by HMPREF0010_01736.
- H2O + ATP + 1,6-anhydrous-N-Acetylmuramate => ADP + MurNAc 6-phosphate in the cytosol_0. 1,6-anhydrous-N-Acetylmuramate kinase, encoded by HMPREF0010_03699.
- H2O + N-Acetyl-D-glucosamine(anhydrous)N-Acetylmuramyl-tripeptide => N-Acetyl-D-glucosamine + 1,6-anhydrous-N-Acetylmuramyl-tripeptide in the cytosol_0. N-Acetyl-D-glucosamine(anhydrous)N-Acetylmuramyl-tripeptide beta -1,4-N-acetylglucosaminidase, encoded by HMPREF0010_01736.
- H2O + 1,6-anhydrous-N-Acetylmuramyl-tripeptide => L-alanine-D-glutamate-meso-2,6-diaminoheptanedioate + 1,6-anhydrous-N-Acetylmuramate in the cytosol_0. anhydrous-N-Acetylmuramyl-tripeptide amidase, encoded by HMPREF0010_03294.
- H2O + N-Acetyl-D-glucosamine(anhydrous)N-Acetylmuramyl-tetrapeptide => L-alanine-D-glutamate-meso-2,6-diaminoheptanedioate-D-alanine + N-Acetyl-D-glucosamine(anhydrous)N-Acetylmuramic acid in the cytosol_0. N-Acetyl-D-glucosamine(anhydrous)N-Acetylmuramyl-tetrapeptide amidase, encoded by HMPREF0010_03294.
- ATP + UDP-MurNAc + L-alanine-D-glutamate-meso-2,6-diaminoheptanedioate-D-alanine => ADP + Phosphate + H+ + UDP-N-acetylmuramoyl-L-alanyl-D-gamma-glutamyl-meso-2,6-diaminopimelate-D-alanine in the cytosol_0. UDP-N-acetylmuramate:L-alanyl-gamma-D-glutamyl-meso-diaminopimelate-D-alanine ligase, encoded by HMPREF0010_03668.
- H2O + N-Acetyl-D-glucosamine(anhydrous)N-Acetylmuramyl-tetrapeptide => N-Acetyl-D-glucosamine + 1,6-anhydrous-N-Acetylmuramyl-tetrapeptide in the cytosol_0. N-Acetyl-D-glucosamine(anhydrous)N-Acetylmuramyl-tetrapeptide beta -1,4-N-acetylglucosaminidase, encoded by HMPREF0010_01736.
- H2O + 1,6-anhydrous-N-Acetylmuramyl-tetrapeptide => L-alanine-D-glutamate-meso-2,6-diaminoheptanedioate-D-alanine + 1,6-anhydrous-N-Acetylmuramate in the cytosol_0. anhydrous-N-Acetylmuramyl-tetrapeptide amidase, encoded by HMPREF0010_03294.
- NADP + L-Allothreonine <=> NADPH + H+ + L-2-Amino-acetoacetate in the cytosol_0. L-allo-threonine dehydrogenase, encoded by HMPREF0010_029428.